Pathway: menaquinone biosynthesis
Organism: Ralstonia pickettii (strain 12J)

Class: Quinol/quinone metabolism

Sub-pathway: menaquinol from 1,4-dihydroxy-2-naphthoate
Step 2 of 2: Ubiquinone/menaquinone biosynthesis C-methyltransferase UbiE, gene ubiE (Rpic_0333), UniProt B2UFG8, EC 2.1.1.163, 2.1.1.201
  a 2-demethylmenaquinol + S-adenosyl-L-methionine = a menaquinol + S-adenosyl-L-homocysteine + H(+) [RHEA:42640]
  a 2-methoxy-6-(all-trans-polyprenyl)benzene-1,4-diol + S-adenosyl-L-methionine = a 5-methoxy-2-methyl-3-(all-trans-polyprenyl)benzene-1,4-diol + S-adenosyl-L-homocysteine + H(+) [RHEA:28286]
  Function: Methyltransferase required for the conversion of demethylmenaquinol (DMKH2) to menaquinol (MKH2) and the conversion of 2-polyprenyl-6-methoxy-1,4-benzoquinol (DDMQH2) to 2-polyprenyl-3-methyl-6-methoxy-1,4-benzoquinol (DMQH2).
  Evidence for the pathway: by sequence model
